Class: enzyme

Ligands:
1. SI-10 (inhibitor, inhibition; human; PMID 38551814)
2. BY13 (binding; human; PROTAC; PMID 40434408)

Target: nuclear receptor coactivator 3
Family: Histone acetyltransferases (HATs)
Genes: human NCOA3; mouse Ncoa3; rat Ncoa3